MNXR165520: isovaleryl-CoA dehydrogenase

Reaction: oxidized [electron-transfer flavoprotein] + 3-methylbutanoyl-CoA = reduced [electron-transfer flavoprotein] + 3-methylbut-2-enoyl-CoA
Not balanced or not checked.
Compounds:
- oxidized [electron-transfer flavoprotein] (MNXM1090203; rheaG:10685)
- 3-methylbutanoyl-CoA (MNXM1363975; chebi:57345), C26H40N7O17P3S, charge -4, SMILES CC(C)CC(=O)SCCNC(=O)CCNC(=O)[C@H](O)C(C)(C)COP(=O)([O-])OP(=O)([O-])OC[C@H]1O[C@@H](N2C=NC3=C2N=CN=C3N)[C@H](O)[C@@H]1OP(=O)([O-])[O-]
- reduced [electron-transfer flavoprotein] (MNXM1090204; rheaG:10686)
- 3-methylbut-2-enoyl-CoA (MNXM1363971; chebi:57344), C26H38N7O17P3S, charge -4, SMILES CC(C)=CC(=O)SCCNC(=O)CCNC(=O)[C@H](O)C(C)(C)COP(=O)([O-])OP(=O)([O-])OC[C@H]1O[C@@H](N2C=NC3=C2N=CN=C3N)[C@H](O)[C@@H]1OP(=O)([O-])[O-]
EC numbers: 1.3.8.4 (isovaleryl-CoA dehydrogenase)

The same reaction in each source database:
- Rhea 12276: 3-methylbutanoyl-CoA + oxidized [electron-transfer flavoprotein] + H(+) = 3-methylbut-2-enoyl-CoA + reduced [electron-transfer flavoprotein]
